OPHN1 (Homo sapiens): relations recorded in Comparative Toxicogenomics Database
Pathway Commons computed the links between genes from records about chemicals. Many just mean that two genes share a chemical or a treatment in the cited papers.

OPHN1 has its state changed by AQP7 [PMID 11972053, 32406909]; AQP9 [PMID 11972053, 19341753, 32406909]; AS3MT [PMID 28537708, 32406909]; CTSL [PMID 23968587, 32406909]; GSTO1 [PMID 16930657, 32406909]; PNP [PMID 12928150, 19248796, 32406909]; SLCO1B1 [PMID 16479312, 32406909].
OPHN1 is affected by (-)-epigallocatechin 3-gallate [PMID 22079256]; 2,2',4,4'-Tetrabromodiphenyl ether [PMID 31675489]; 2,4,6-tribromophenol [PMID 31675489]; 2,4-dibromophenyl 2,4,6-tribromophenyl ether [PMID 31675489]; 3,3',5,5'-tetrabromobisphenol A [PMID 31675489]; FR900359 [PMID 37730182]; Lactic Acid [PMID 30851411]; N(alpha)-methyl-L-tryptophan [PMID 31054353]; O-methyleugenol [PMID 32234424]; aflatoxin B1 [PMID 21641981, 30157460]; aflatoxin M1 [PMID 30928695]; amiodarone [PMID 19774075]; antimycin A [PMID 33512557]; arsenite(3-) [PMID 32406909]; benzo[a]pyrene [PMID 22316170, 27901495]; benzo[a]pyrene diol epoxide I [PMID 19150397]; benzo[e]pyrene [PMID 30157460]; bisphenol A [PMID 31675489]; butanal [PMID 26079696]; calcitriol [PMID 21592394]; chromium(6+) [PMID 30690063]; cocaine [PMID 18000554]; decabromodiphenyl ether [PMID 31675489]; diallyl trisulfide [PMID 34995734]; doxorubicin [PMID 29803840].
OPHN1 is affected by formaldehyde [PMID 23649840]; irinotecan [PMID 18927307]; methapyrilene [PMID 30157460]; paracetamol [PMID 26690555, 33387578]; pentanal [PMID 26079696]; potassium chromate [PMID 22079256, 22714537]; sodium arsenite [PMID 34032870]; temozolomide [PMID 31758290]; testosterone [PMID 21592394].
OPHN1 is in a complex with G3BP1.